Copper (part 2 of 5)
Mus musculus, Comparative Toxicogenomics Database, MeSH D003300

- [ATP7A gene mutant form results in increased abundance of Copper] which results in decreased expression of TK1 mRNA (PMID 15467011)
- [ATP7A gene mutant form results in increased abundance of Copper] which results in decreased expression of TMCO1 mRNA (PMID 15467011)
- [ATP7A gene mutant form results in increased abundance of Copper] which results in decreased expression of TPRKB mRNA (PMID 15467011)
- [ATP7A gene mutant form results in increased abundance of Copper] which results in decreased expression of TUBA4A mRNA (PMID 15467011)
- [ATP7A gene mutant form results in increased abundance of Copper] which results in decreased expression of VAC14 mRNA (PMID 15467011)
- [ATP7A gene mutant form results in increased abundance of Copper] which results in decreased expression of VEGFC mRNA (PMID 15467011)
- [ATP7A gene mutant form results in increased abundance of Copper] which results in decreased expression of WDR75 mRNA (PMID 15467011)
- [ATP7A gene mutant form results in increased abundance of Copper] which results in decreased expression of WFDC2 mRNA (PMID 15467011)
- [ATP7A gene mutant form results in increased abundance of Copper] which results in decreased expression of YBX3 mRNA (PMID 15467011)
- [ATP7A gene mutant form results in increased abundance of Copper] which results in decreased expression of ZDHHC13 mRNA (PMID 15467011)
- [ATP7A gene mutant form results in increased abundance of Copper] which results in decreased expression of ZFP518B mRNA (PMID 15467011)
- [ATP7A gene mutant form results in increased abundance of Copper] which results in increased expression of B2M mRNA (PMID 15467011)
- [ATP7A gene mutant form results in increased abundance of Copper] which results in increased expression of BMP1 mRNA (PMID 15467011)
- [ATP7A gene mutant form results in increased abundance of Copper] which results in increased expression of BST1 mRNA (PMID 15467011)
- [ATP7A gene mutant form results in increased abundance of Copper] which results in increased expression of CALD1 mRNA (PMID 15467011)
- [ATP7A gene mutant form results in increased abundance of Copper] which results in increased expression of CARTPT mRNA (PMID 15467011)
- [ATP7A gene mutant form results in increased abundance of Copper] which results in increased expression of CBX5 mRNA (PMID 15467011)
- [ATP7A gene mutant form results in increased abundance of Copper] which results in increased expression of CCDC80 mRNA (PMID 15467011)
- [ATP7A gene mutant form results in increased abundance of Copper] which results in increased expression of CCN4 mRNA (PMID 15467011)
- [ATP7A gene mutant form results in increased abundance of Copper] which results in increased expression of CDC42 mRNA (PMID 15467011)
- [ATP7A gene mutant form results in increased abundance of Copper] which results in increased expression of CDH11 mRNA (PMID 15467011)
- [ATP7A gene mutant form results in increased abundance of Copper] which results in increased expression of CDH13 mRNA (PMID 15467011)
- [ATP7A gene mutant form results in increased abundance of Copper] which results in increased expression of CDH2 mRNA (PMID 15467011)
- [ATP7A gene mutant form results in increased abundance of Copper] which results in increased expression of CDON mRNA (PMID 15467011)
- [ATP7A gene mutant form results in increased abundance of Copper] which results in increased expression of CKAP4 mRNA (PMID 15467011)
- [ATP7A gene mutant form results in increased abundance of Copper] which results in increased expression of CLEC4A1 mRNA (PMID 15467011)
- [ATP7A gene mutant form results in increased abundance of Copper] which results in increased expression of CLIC4 mRNA (PMID 15467011)
- [ATP7A gene mutant form results in increased abundance of Copper] which results in increased expression of CLU mRNA (PMID 15467011)
- [ATP7A gene mutant form results in increased abundance of Copper] which results in increased expression of COL4A1 mRNA (PMID 15467011)
- [ATP7A gene mutant form results in increased abundance of Copper] which results in increased expression of COLGALT1 mRNA (PMID 15467011)
- [ATP7A gene mutant form results in increased abundance of Copper] which results in increased expression of CPD mRNA (PMID 15467011)
- [ATP7A gene mutant form results in increased abundance of Copper] which results in increased expression of CPE mRNA (PMID 15467011)
- [ATP7A gene mutant form results in increased abundance of Copper] which results in increased expression of CPT1A mRNA (PMID 15467011)
- [ATP7A gene mutant form results in increased abundance of Copper] which results in increased expression of CRTAP mRNA (PMID 15467011)
- [ATP7A gene mutant form results in increased abundance of Copper] which results in increased expression of CSRP1 mRNA (PMID 15467011)
- [ATP7A gene mutant form results in increased abundance of Copper] which results in increased expression of CST3 mRNA (PMID 15467011)
- [ATP7A gene mutant form results in increased abundance of Copper] which results in increased expression of CTSA mRNA (PMID 15467011)
- [ATP7A gene mutant form results in increased abundance of Copper] which results in increased expression of CTSL mRNA (PMID 15467011)
- [ATP7A gene mutant form results in increased abundance of Copper] which results in increased expression of CXADR mRNA (PMID 15467011)
- [ATP7A gene mutant form results in increased abundance of Copper] which results in increased expression of CYB5R4 mRNA (PMID 15467011)
- [ATP7A gene mutant form results in increased abundance of Copper] which results in increased expression of DAG1 mRNA (PMID 15467011)
- [ATP7A gene mutant form results in increased abundance of Copper] which results in increased expression of DDAH1 mRNA (PMID 15467011)
- [ATP7A gene mutant form results in increased abundance of Copper] which results in increased expression of DHRS3 mRNA (PMID 15467011)
- [ATP7A gene mutant form results in increased abundance of Copper] which results in increased expression of DKK3 mRNA (PMID 15467011)
- [ATP7A gene mutant form results in increased abundance of Copper] which results in increased expression of DUSP16 mRNA (PMID 15467011)
- [ATP7A gene mutant form results in increased abundance of Copper] which results in increased expression of DUSP1 mRNA (PMID 15467011)
- [ATP7A gene mutant form results in increased abundance of Copper] which results in increased expression of EGR1 mRNA (PMID 15467011)
- [ATP7A gene mutant form results in increased abundance of Copper] which results in increased expression of ENAH mRNA (PMID 15467011)
- [ATP7A gene mutant form results in increased abundance of Copper] which results in increased expression of ENPP5 mRNA (PMID 15467011)
- [ATP7A gene mutant form results in increased abundance of Copper] which results in increased expression of EXTL3 mRNA (PMID 15467011)
- [ATP7A gene mutant form results in increased abundance of Copper] which results in increased expression of FADS3 mRNA (PMID 15467011)
- [ATP7A gene mutant form results in increased abundance of Copper] which results in increased expression of FAM98A mRNA (PMID 15467011)
- [ATP7A gene mutant form results in increased abundance of Copper] which results in increased expression of FARP1 mRNA (PMID 15467011)
- [ATP7A gene mutant form results in increased abundance of Copper] which results in increased expression of FHL1 mRNA (PMID 15467011)
- [ATP7A gene mutant form results in increased abundance of Copper] which results in increased expression of FNDC3B mRNA (PMID 15467011)
- [ATP7A gene mutant form results in increased abundance of Copper] which results in increased expression of FOLR1 mRNA (PMID 15467011)
- [ATP7A gene mutant form results in increased abundance of Copper] which results in increased expression of FSCN1 mRNA (PMID 15467011)
- [ATP7A gene mutant form results in increased abundance of Copper] which results in increased expression of FSTL1 mRNA (PMID 15467011)
- [ATP7A gene mutant form results in increased abundance of Copper] which results in increased expression of FYN mRNA (PMID 15467011)
- [ATP7A gene mutant form results in increased abundance of Copper] which results in increased expression of GABARAPL1 mRNA (PMID 15467011)
- [ATP7A gene mutant form results in increased abundance of Copper] which results in increased expression of GAS1 mRNA (PMID 15467011)
- [ATP7A gene mutant form results in increased abundance of Copper] which results in increased expression of GNAI2 mRNA (PMID 15467011)
- [ATP7A gene mutant form results in increased abundance of Copper] which results in increased expression of GRB10 mRNA (PMID 15467011)
- [ATP7A gene mutant form results in increased abundance of Copper] which results in increased expression of GRCC10 mRNA (PMID 15467011)
- [ATP7A gene mutant form results in increased abundance of Copper] which results in increased expression of GSTM1 mRNA (PMID 15467011)
- [ATP7A gene mutant form results in increased abundance of Copper] which results in increased expression of GSTM2 mRNA (PMID 15467011)
- [ATP7A gene mutant form results in increased abundance of Copper] which results in increased expression of GSTM7 mRNA (PMID 15467011)
- [ATP7A gene mutant form results in increased abundance of Copper] which results in increased expression of H6PD mRNA (PMID 15467011)
- [ATP7A gene mutant form results in increased abundance of Copper] which results in increased expression of HEXA mRNA (PMID 15467011)
- [ATP7A gene mutant form results in increased abundance of Copper] which results in increased expression of HEY1 mRNA (PMID 15467011)
- [ATP7A gene mutant form results in increased abundance of Copper] which results in increased expression of HS6ST2 mRNA (PMID 15467011)
- [ATP7A gene mutant form results in increased abundance of Copper] which results in increased expression of HSPG2 mRNA (PMID 15467011)
- [ATP7A gene mutant form results in increased abundance of Copper] which results in increased expression of IFI27L1 mRNA (PMID 15467011)
- [ATP7A gene mutant form results in increased abundance of Copper] which results in increased expression of IL12B mRNA (PMID 15467011)
- [ATP7A gene mutant form results in increased abundance of Copper] which results in increased expression of IL1R1 mRNA (PMID 15467011)
- [ATP7A gene mutant form results in increased abundance of Copper] which results in increased expression of INA mRNA (PMID 15467011)
- [ATP7A gene mutant form results in increased abundance of Copper] which results in increased expression of ITGB5 mRNA (PMID 15467011)
- [ATP7A gene mutant form results in increased abundance of Copper] which results in increased expression of JAK1 mRNA (PMID 15467011)
- [ATP7A gene mutant form results in increased abundance of Copper] which results in increased expression of LAMC1 mRNA (PMID 15467011)
- [ATP7A gene mutant form results in increased abundance of Copper] which results in increased expression of LAMP1 mRNA (PMID 15467011)
- [ATP7A gene mutant form results in increased abundance of Copper] which results in increased expression of LARGE1 mRNA (PMID 15467011)
- [ATP7A gene mutant form results in increased abundance of Copper] which results in increased expression of LOXL1 mRNA (PMID 15467011)
- [ATP7A gene mutant form results in increased abundance of Copper] which results in increased expression of LOX mRNA (PMID 15467011)
- [ATP7A gene mutant form results in increased abundance of Copper] which results in increased expression of LPP mRNA (PMID 15467011)
- [ATP7A gene mutant form results in increased abundance of Copper] which results in increased expression of MACF1 mRNA (PMID 15467011)
- [ATP7A gene mutant form results in increased abundance of Copper] which results in increased expression of MAP1LC3B mRNA (PMID 15467011)
- [ATP7A gene mutant form results in increased abundance of Copper] which results in increased expression of MAP4K3 mRNA (PMID 15467011)
- [ATP7A gene mutant form results in increased abundance of Copper] which results in increased expression of MBD1 mRNA (PMID 15467011)
- [ATP7A gene mutant form results in increased abundance of Copper] which results in increased expression of MFGE8 mRNA (PMID 15467011)
- [ATP7A gene mutant form results in increased abundance of Copper] which results in increased expression of MFSD1 mRNA (PMID 15467011)
- [ATP7A gene mutant form results in increased abundance of Copper] which results in increased expression of MKRN2 mRNA (PMID 15467011)
- [ATP7A gene mutant form results in increased abundance of Copper] which results in increased expression of MORF4L1 mRNA (PMID 15467011)
- [ATP7A gene mutant form results in increased abundance of Copper] which results in increased expression of MSTO1 mRNA (PMID 15467011)
- [ATP7A gene mutant form results in increased abundance of Copper] which results in increased expression of MT1 mRNA (PMID 15467011)
- [ATP7A gene mutant form results in increased abundance of Copper] which results in increased expression of MYL12A mRNA (PMID 15467011)
- [ATP7A gene mutant form results in increased abundance of Copper] which results in increased expression of MYL12B mRNA (PMID 15467011)
- [ATP7A gene mutant form results in increased abundance of Copper] which results in increased expression of NEDD4 mRNA (PMID 15467011)
- [ATP7A gene mutant form results in increased abundance of Copper] which results in increased expression of NFAT5 mRNA (PMID 15467011)
- [ATP7A gene mutant form results in increased abundance of Copper] which results in increased expression of NREP mRNA (PMID 15467011)
- [ATP7A gene mutant form results in increased abundance of Copper] which results in increased expression of NRP1 mRNA (PMID 15467011)
- [ATP7A gene mutant form results in increased abundance of Copper] which results in increased expression of NRXN2 mRNA (PMID 15467011)
- [ATP7A gene mutant form results in increased abundance of Copper] which results in increased expression of OAT mRNA (PMID 15467011)
- [ATP7A gene mutant form results in increased abundance of Copper] which results in increased expression of OSBPL9 mRNA (PMID 15467011)
- [ATP7A gene mutant form results in increased abundance of Copper] which results in increased expression of PALLD mRNA (PMID 15467011)
- [ATP7A gene mutant form results in increased abundance of Copper] which results in increased expression of PARM1 mRNA (PMID 15467011)
- [ATP7A gene mutant form results in increased abundance of Copper] which results in increased expression of PCOLCE mRNA (PMID 15467011)
- [ATP7A gene mutant form results in increased abundance of Copper] which results in increased expression of PDIA4 mRNA (PMID 15467011)
- [ATP7A gene mutant form results in increased abundance of Copper] which results in increased expression of PFKP mRNA (PMID 15467011)
- [ATP7A gene mutant form results in increased abundance of Copper] which results in increased expression of PFN2 mRNA (PMID 15467011)
- [ATP7A gene mutant form results in increased abundance of Copper] which results in increased expression of PICALM mRNA (PMID 15467011)
- [ATP7A gene mutant form results in increased abundance of Copper] which results in increased expression of PKD2 mRNA (PMID 15467011)
- [ATP7A gene mutant form results in increased abundance of Copper] which results in increased expression of PLSCR2 mRNA (PMID 15467011)
- [ATP7A gene mutant form results in increased abundance of Copper] which results in increased expression of POSTN mRNA (PMID 15467011)
- [ATP7A gene mutant form results in increased abundance of Copper] which results in increased expression of PRNP mRNA (PMID 15467011)
- [ATP7A gene mutant form results in increased abundance of Copper] which results in increased expression of RASL11A mRNA (PMID 15467011)
- [ATP7A gene mutant form results in increased abundance of Copper] which results in increased expression of RASL11B mRNA (PMID 15467011)
- [ATP7A gene mutant form results in increased abundance of Copper] which results in increased expression of RBPMS mRNA (PMID 15467011)
- [ATP7A gene mutant form results in increased abundance of Copper] which results in increased expression of RETREG1 mRNA (PMID 15467011)
- [ATP7A gene mutant form results in increased abundance of Copper] which results in increased expression of RMND5A mRNA (PMID 15467011)
- [ATP7A gene mutant form results in increased abundance of Copper] which results in increased expression of SDC2 mRNA (PMID 15467011)
- [ATP7A gene mutant form results in increased abundance of Copper] which results in increased expression of SELENOP mRNA (PMID 15467011)
- [ATP7A gene mutant form results in increased abundance of Copper] which results in increased expression of SENP6 mRNA (PMID 15467011)
- [ATP7A gene mutant form results in increased abundance of Copper] which results in increased expression of SEPTIN4 mRNA (PMID 15467011)
- [ATP7A gene mutant form results in increased abundance of Copper] which results in increased expression of SERINC3 mRNA (PMID 15467011)
- [ATP7A gene mutant form results in increased abundance of Copper] which results in increased expression of SERPINH1 mRNA (PMID 15467011)
- [ATP7A gene mutant form results in increased abundance of Copper] which results in increased expression of SHC1 mRNA (PMID 15467011)
- [ATP7A gene mutant form results in increased abundance of Copper] which results in increased expression of SLC25A13 mRNA (PMID 15467011)
- [ATP7A gene mutant form results in increased abundance of Copper] which results in increased expression of SLC25A36 mRNA (PMID 15467011)
- [ATP7A gene mutant form results in increased abundance of Copper] which results in increased expression of SPARC mRNA (PMID 15467011)
- [ATP7A gene mutant form results in increased abundance of Copper] which results in increased expression of SPART mRNA (PMID 15467011)
- [ATP7A gene mutant form results in increased abundance of Copper] which results in increased expression of SPG21 mRNA (PMID 15467011)
- [ATP7A gene mutant form results in increased abundance of Copper] which results in increased expression of SPP1 mRNA (PMID 15467011)
- [ATP7A gene mutant form results in increased abundance of Copper] which results in increased expression of SSH1 mRNA (PMID 15467011)
- [ATP7A gene mutant form results in increased abundance of Copper] which results in increased expression of ST3GAL2 mRNA (PMID 15467011)
- [ATP7A gene mutant form results in increased abundance of Copper] which results in increased expression of STX12 mRNA (PMID 15467011)
- [ATP7A gene mutant form results in increased abundance of Copper] which results in increased expression of TAGLN3 mRNA (PMID 15467011)
- [ATP7A gene mutant form results in increased abundance of Copper] which results in increased expression of TCEAL8 mRNA (PMID 15467011)
- [ATP7A gene mutant form results in increased abundance of Copper] which results in increased expression of TGFBR2 mRNA (PMID 15467011)
- [ATP7A gene mutant form results in increased abundance of Copper] which results in increased expression of THBS1 mRNA (PMID 15467011)
- [ATP7A gene mutant form results in increased abundance of Copper] which results in increased expression of THBS2 mRNA (PMID 15467011)
- [ATP7A gene mutant form results in increased abundance of Copper] which results in increased expression of TIMP2 mRNA (PMID 15467011)
- [ATP7A gene mutant form results in increased abundance of Copper] which results in increased expression of TIMP3 mRNA (PMID 15467011)
- [ATP7A gene mutant form results in increased abundance of Copper] which results in increased expression of TMEM176B mRNA (PMID 15467011)
- [ATP7A gene mutant form results in increased abundance of Copper] which results in increased expression of TMEM18 mRNA (PMID 15467011)
- [ATP7A gene mutant form results in increased abundance of Copper] which results in increased expression of TMEM30A mRNA (PMID 15467011)
- [ATP7A gene mutant form results in increased abundance of Copper] which results in increased expression of TMEM33 mRNA (PMID 15467011)
- [ATP7A gene mutant form results in increased abundance of Copper] which results in increased expression of TMT1A mRNA (PMID 15467011)
- [ATP7A gene mutant form results in increased abundance of Copper] which results in increased expression of TNC mRNA (PMID 15467011)
- [ATP7A gene mutant form results in increased abundance of Copper] which results in increased expression of TNS1 mRNA (PMID 15467011)
- [ATP7A gene mutant form results in increased abundance of Copper] which results in increased expression of TNS2 mRNA (PMID 15467011)
- [ATP7A gene mutant form results in increased abundance of Copper] which results in increased expression of TPM4 mRNA (PMID 15467011)
- [ATP7A gene mutant form results in increased abundance of Copper] which results in increased expression of TPP1 mRNA (PMID 15467011)
- [ATP7A gene mutant form results in increased abundance of Copper] which results in increased expression of TRP53INP2 mRNA (PMID 15467011)
- [ATP7A gene mutant form results in increased abundance of Copper] which results in increased expression of TSC22D1 mRNA (PMID 15467011)
- [ATP7A gene mutant form results in increased abundance of Copper] which results in increased expression of TSHZ1 mRNA (PMID 15467011)
- [ATP7A gene mutant form results in increased abundance of Copper] which results in increased expression of TSPAN3 mRNA (PMID 15467011)
- [ATP7A gene mutant form results in increased abundance of Copper] which results in increased expression of TSPAN5 mRNA (PMID 15467011)
- [ATP7A gene mutant form results in increased abundance of Copper] which results in increased expression of TTC3 mRNA (PMID 15467011)
- [ATP7A gene mutant form results in increased abundance of Copper] which results in increased expression of TXLNG mRNA (PMID 15467011)
- [ATP7A gene mutant form results in increased abundance of Copper] which results in increased expression of UBE2D2 mRNA (PMID 15467011)
- [ATP7A gene mutant form results in increased abundance of Copper] which results in increased expression of UBE2J1 mRNA (PMID 15467011)
- [ATP7A gene mutant form results in increased abundance of Copper] which results in increased expression of VCL mRNA (PMID 15467011)
- [ATP7A gene mutant form results in increased abundance of Copper] which results in increased expression of VIM mRNA (PMID 15467011)
- [ATP7A gene mutant form results in increased abundance of Copper] which results in increased expression of VWA5A mRNA (PMID 15467011)
- [ATP7A gene mutant form results in increased abundance of Copper] which results in increased expression of WWTR1 mRNA (PMID 15467011)
- [ATP7A gene mutant form results in increased abundance of Copper] which results in increased expression of XPC mRNA (PMID 15467011)
- [ATP7A gene mutant form results in increased abundance of Copper] which results in increased expression of YBX1 mRNA (PMID 15467011)
- [ATP7A gene mutant form results in increased abundance of Copper] which results in increased expression of ZBED3 mRNA (PMID 15467011)
- [ATP7A gene mutant form results in increased abundance of Copper] which results in increased expression of ZFP91 mRNA (PMID 15467011)
- [ATP7A gene mutant form results in increased abundance of Copper] which results in increased expression of ZMYND8 mRNA (PMID 15467011)
- ATP7A protein affects the export of Copper (PMID 21409224)
- ATP7A protein binds to and results in increased transport of Copper (PMID 19351718)
- ATP7A protein mutant form inhibits the reaction [Copper affects the localization of ATP7A protein] (PMID 22089129)
- ATP7A protein mutant form results in decreased abundance of Copper (PMID 25247420)
- ATP7A protein mutant form results in decreased export of and results in increased abundance of Copper (PMID 22089129)
- ATP7A protein promotes the reaction [Copper binds to CP protein] (PMID 19351718)
- ATP7A protein results in decreased abundance of Copper (PMID 21336677)
- Copper binds to and affects the localization of ATP7A protein (PMID 19351718)
- [[cupric chloride results in increased abundance of Copper] co-treated with [lead acetate results in increased abundance of Lead]] results in decreased expression of ATP7A protein (PMID 40010429)
- Omeprazole inhibits the reaction [Copper affects the localization of ATP7A protein] (PMID 25337692)
- ATP7B gene mutant form results in decreased export of Copper (PMID 22802922)
- [ATP7B gene mutant form results in decreased export of Copper] which results in decreased expression of SLC31A1 protein (PMID 22802922)
- ATP7B gene mutant form results in increased abundance of Copper (PMID 11803042, 26241054)
- ATP7B gene mutant form results in increased uptake of Copper (PMID 20647314)
- [ATP7B gene mutant form results in increased uptake of Copper] which results in decreased expression of SLC31A1 protein (PMID 20647314)
- ATP7B protein affects the abundance of Copper (PMID 17205981, 21146535)
- ATP7B protein mutant form results in decreased export of and results in increased abundance of Copper (PMID 22945834)
- ATP7B protein results in decreased susceptibility to Copper (PMID 11157799)
- Betaine inhibits the reaction [ATP7B protein mutant form results in increased abundance of Copper] (PMID 22945834)
- [[cupric chloride results in increased abundance of Copper] co-treated with [lead acetate results in increased abundance of Lead]] results in decreased expression of ATP7B protein (PMID 40010429)
- Penicillamine inhibits the reaction [ATP7B protein mutant form results in increased abundance of Copper] (PMID 22945834)
